Pathway figure: MAPK/ERK signaling and the hallmarks of cancers
Paper: MAPK/ERK Signaling in Osteosarcomas, Ewing Sarcomas and Chondrosarcomas: Therapeutic Implications and Future Directions. Chandhanarat Chandhanayingyong, et al. Sarcoma. 2012;2012:404810. PMC3345255, F1
Text mining of the figure suggests these Homo sapiens genes: EGF, TNF, MTOR, BAX, BAD
Text mining of the figure suggests these Mus musculus genes: Egf, Tnf, ras, Mtor, Bax, Bad

Caption: MAPK/ERK signaling and the hallmarks of cancers. The MAPK/ERK pathway mediates several upstream signals from well-known oncogenic growth factors and proinflammatory stimulants. Activation of the MAPK/ERK pathway by growth factors, proinflammatory stimulants and gain-of-function mutations of Ras/Raf promotes phenotypic changes characteristic of cancer cells [–].
